Relations of Homo sapiens CCDC112 in Comparative Toxicogenomics Database, through Pathway Commons

CCDC112 is affected by S-(1,2-dichlorovinyl)-L-cysteine [PMID 35811015]; all-trans-retinoic acid [PMID 33167477]; aristolochic acid A [PMID 33212167]; benzo[a]pyrene [PMID 27901495]; cadmium atom [PMID 35301059]; cisplatin [PMID 27392435]; clorgyline [PMID 19691856]; cyclosporin A [PMID 25562108]; cytarabine [PMID 21198554]; deoxynivalenol [PMID 31863870, 35307453]; fonofos [PMID 22847954]; lipopolysaccharide [PMID 35811015]; parathion [PMID 22847954]; perfluorooctane-1-sulfonic acid [PMID 27153767]; perfluorooctanoic acid [PMID 37738295]; potassium chromate [PMID 22714537]; sodium arsenite [PMID 34032870]; terbufos [PMID 22847954]; urethane [PMID 28818685]; valproic acid [PMID 23179753, 29154799].